An enzyme

## Reaction
* a 3alpha-hydroxysteroid + NAD(P)+ = a 3-oxosteroid + NAD(P)H + H+

## Reactions in KEGG
* Androsterone + NAD+ <=> 5alpha-Androstane-3,17-dione + NADH + H+ (R02476)
* Androsterone + NADP+ <=> 5alpha-Androstane-3,17-dione + NADPH + H+ (R02477)
* 3alpha-Hydroxysteroid + NAD+ <=> 3-Oxosteroid + NADH + H+ (R10422)
* 3alpha-Hydroxysteroid + NADP+ <=> 3-Oxosteroid + NADPH + H+ (R10423)
* Androstan-3alpha,17beta-diol + NAD+ <=> Dihydrotestosterone + NADH + H+ (R04330)
* 5alpha-Pregnan-17alpha-ol-3,20-dione + NADH + H+ <=> 5alpha-Pregnane-3alpha,17alpha-diol-20-one + NAD+ (R13216)
* Androstan-3alpha,17beta-diol + NADP+ <=> Dihydrotestosterone + NADPH + H+ (R08963)
* 5alpha-Pregnan-17alpha-ol-3,20-dione + NADPH + H+ <=> 5alpha-Pregnane-3alpha,17alpha-diol-20-one + NADP+ (R13217)

## Substrates
* 3alpha-hydroxysteroid; NAD+; NADP+

## Products
* 3-oxosteroid; NADH; NADPH; H+

## Pathways
* Steroid hormone biosynthesis (map00140)
* Metabolic pathways (map01100)

The enzyme described above: 3alpha-hydroxysteroid 3-dehydrogenase
EC 1.1.1.357
Class: Oxidoreductases > Acting on the CH-OH group of donors > With NAD+ or NADP+ as acceptor
Systematic name: 3alpha-hydroxysteroid:NAD(P)+ 3-oxidoreductase
Also called: 3alpha-hydroxysteroid dehydrogenase; AKR1C4 (gene name); AKR1C2 (gene name); hsdA (gene name)

## Comment
* The enzyme acts on multiple 3alpha-hydroxysteroids, such as androsterone and 5 alpha-dihydrotestosterone. The mammalian enzymes are involved in inactivation of steroid hormones, while the bacterial enzymes are involved in steroid degradation. This entry stands for enzymes whose stereo-specificity with respect to NAD+ or NADP+ is not known. [cf. EC 1.1.1.50, 3alpha-hydroxysteroid 3-dehydrogenase (Si-specific) and EC 1.1.1.213, 3alpha-hydroxysteroid 3-dehydrogenase (Re-specific)].

## Orthologs
* 20alpha/3alpha-hydroxysteroid dehydrogenase / dihydrodiol dehydrogenase (AKR1C1, K00212): human AKR1C1
* aldo-keto reductase family 1 member C3 (AKR1C3, K04119): human AKR1C8, AKR1C3
* 3alpha-hydroxysteroid 3-dehydrogenase (AKR1C2, K00089): human AKR1C1, AKR1C2
* 3alpha-hydroxysteroid 3-dehydrogenase (hsdA, K19811)
* 3alpha-hydroxysteroid 3-dehydrogenase / chlordecone reductase (AKR1C4, K00037): human AKR1C4

## History
* EC 1.1.1.357 created 2013

## References
* Deyashiki Y et al. Molecular cloning of two human liver 3 alpha-hydroxysteroid/dihydrodiol dehydrogenase isoenzymes that are identical with chlordecone reductase and bile-acid binder. Biochem J 299 ( Pt 2):545-52 (1994) PMID:8172617
* Khanna M et al. Substrate specificity, gene structure, and tissue-specific distribution of multiple human 3 alpha-hydroxysteroid dehydrogenases. J Biol Chem 270:20162-8 (1995) PMID:7650035
* Oppermann UC and Maser E. Characterization of a 3 alpha-hydroxysteroid dehydrogenase/carbonyl reductase from the gram-negative bacterium Comamonas testosteroni. Eur J Biochem 241:744-9 (1996) PMID:8944761
* Mobus E and Maser E. Molecular cloning, overexpression, and characterization of steroid-inducible 3alpha-hydroxysteroid dehydrogenase/carbonyl reductase from Comamonas testosteroni. A novel member of the short-chain dehydrogenase/reductase superfamily. J Biol Chem 273:30888-96 (1998) PMID:9812981
* Nahoum V et al. Structure of the human 3alpha-hydroxysteroid dehydrogenase type 3 in complex with testosterone and NADP at 1.25-A resolution. J Biol Chem 276:42091-8 (2001) PMID:11514561
